# Synaptotagmin-5 (gene SYT5, UniProt O00445, HMDBP08032, locus 19q|11p); also called Synaptotagmin V, SytV

Organism: Homo sapiens
Location: Cytoplasmic vesicle; Single-pass membrane protein; Single-pass membrane protein; secretory vesicle; synaptic vesicle membrane; Recycling endosome membrane
General function: Involved in transporter activity
Specific function: May be involved in Ca(2+)-dependent exocytosis of secretory vesicles through Ca(2+) and phospholipid binding to the C2 domain or may serve as Ca(2+) sensors in the process of vesicular trafficking and exocytosis. Regulates the Ca(2+)- dependent secretion of norepinephrine in PC12 cells. Required for export from the endocytic recycling compartment to the cell surface
Domains: C2 (PF00168)

## Associated metabolites
Calcium; Norepinephrine

## Gene Ontology
Component: cell part; organelle; membrane; vesicle; cytoplasmic vesicle; cytoplasmic membrane-bounded vesicle; coated vesicle; clathrin-coated vesicle; synaptic vesicle
Function: transporter activity
Process: establishment of localization; transport

## References
PMID 15489334, PMID 9177789